THP3 (SGD:S000006249)
GO-CAM causal activity model. Organism: Saccharomyces cerevisiae S288C.

Annotated activities:
- THP3 acts in mRNA splicing, via spliceosome [PMID 19061648]
- THP3 has no recorded molecular function [GO_REF:0000015]
Other statements:
- THP3 (located in euchromatin) [PMID 21149575]
- THP3 (located in nucleus) [PMID 14562095]